A drug

## Properties
  Formula: C14H22N2O3
  Exact mass: 266.1630
  Mol weight: 266.34

## Efficacy
  Antiarrhythmic, Antihypertensive, Vasodilator, beta1-Adrenergic receptor antagonist

## Targets
  ADRB1

## Pathways of the targets
  Neuroactive ligand-receptor interaction (hsa04080)
  Adrenergic signaling in cardiomyocytes (hsa04261)

## Interactions
  Drug interaction

## Class
  Cardiovascular agent
  DG01466  Adrenergic receptor antagonist
  DG01464  beta-Adrenergic receptor antagonist (Beta blocker)
  DG01461  beta1-Adrenergic receptor antagonist

This drug is Esatenolol (JAN/INN).
KEGG drug D01471
Also called: (S)-Atenolol

## Classification
  Anatomical Therapeutic Chemical (ATC) classification > C CARDIOVASCULAR SYSTEM > C07 BETA BLOCKING AGENTS > C07A BETA BLOCKING AGENTS > C07AB Beta blocking agents, selective > C07AB11 S-atenolol
  Drug groups > Cardiovascular agent > DG01466  Adrenergic receptor antagonist > DG01464  beta-Adrenergic receptor antagonist (Beta blocker) > DG01461  beta1-Adrenergic receptor antagonist
  Target-based classification of drugs > G Protein-coupled receptors > Rhodopsin family > Adrenaline > ADRB1

## Comment
  Propranolol derivative
  ATC code: C07AB11

## Cross-references
  CAS: 93379-54-5
  PubChem: 7848534
  LigandBox: D01471
